SQD1, sulfoquinovosyldiacylglycerol 1 (Arabidopsis thaliana)
============================================================

Lipid-related gene in the LIPID MAPS Proteome Database (LMP011428). Gene ID 829440. UniProt O48917.

Synonyms: F4I10.6; SQD1; sulfoquinovosyldiacylglycerol 1; UDP-SULFOQUINOVOSE SYNTHASE
Alternate names: sulfoquinovosyldiacylglycerol 1
EC Number: 3.13.1.1
Summary: involved in sulfolipid biosynthesis
Biophysicochemical Properties: Kinetic parameters: KM=150 uM for UDP-glucose; KM=10 uM for sulfite; pH dependence: Optimum pH is 7.5-9.5.;
Catalytic Activity: UDP-alpha-D-sulfoquinovose + H(2)O = UDP- alpha-D-glucose + sulfite.
Cofactor: Name=NAD(+); Xref=ChEBI:CHEBI:57540;
Enzyme Regulation: Concentrations above 100 uM sulfite inhibit the reaction.
Function: Involved in the biosynthesis of sulfolipids found in thylakoid membranes. Converts UDP-glucose and sulfite to the sulfolipid head group precursor UDP-sulfoquinovose. {ECO:0000269 PubMed:11073956}.
Induction: Induced in response to altered availability of inorganic phosphate. {ECO:0000269 PubMed:12805589, ECO:0000269 PubMed:9465123}.
Similarity: Belongs to the NAD(P)-dependent epimerase/dehydratase family. {ECO:0000305}.
Subcellular Location: Plastid, chloroplast {ECO:0000269 PubMed:9465123}.
Subunit: Homodimer. {ECO:0000269 PubMed:10557279}.
KEGG pathways: Amino sugar and nucleotide sugar metabolism; Glycerolipid metabolism
GO function: coenzyme binding (IEA); sulfotransferase activity (IDA); UDPsulfoquinovose synthase activity (IEA); zinc ion binding (IDA)
GO process: cellular response to phosphate starvation (IEP); glycolipid biosynthetic process (IDA)
GO component: chloroplast (IDA)
Domains: NAD(P)-binding domain; NAD-dependent epimerase/dehydratase, N-terminal domain